2-deoxy-D-ribose 1-phosphate degradation in Clostridioides difficile (strain 630) (Peptoclostridium difficile)

Class: Carbohydrate degradation

Sub-pathway: D-glyceraldehyde 3-phosphate and acetaldehyde from 2-deoxy-alpha-D-ribose 1-phosphate
Step 1 of 2: Phosphopentomutase, gene deoB (CD630_12230), UniProt Q18B86, EC 5.4.2.7
  2-deoxy-alpha-D-ribose 1-phosphate = 2-deoxy-D-ribose 5-phosphate [RHEA:27658]
  alpha-D-ribose 1-phosphate = D-ribose 5-phosphate [RHEA:18793]
  Cofactors: Mn(2+)
  Location: Cytoplasm
  Function: Isomerase that catalyzes the conversion of deoxy-ribose 1-phosphate (dRib-1-P) and ribose 1-phosphate (Rib-1-P) to deoxy-ribose 5-phosphate (dRib-5-P) and ribose 5-phosphate (Rib-5-P), respectively.
  Evidence for the pathway: by sequence model
Step 2 of 2: Deoxyribose-phosphate aldolase, gene deoC (CD630_15020), UniProt Q18C22, EC 4.1.2.4
  2-deoxy-D-ribose 5-phosphate = D-glyceraldehyde 3-phosphate + acetaldehyde [RHEA:12821]
  Location: Cytoplasm
  Evidence for the pathway: by sequence model
